A KEGG ortholog group

Functional classification
  KEGG Orthology (KO) > Brite Hierarchies > Protein families: signaling and cellular processes > Cilium and associated proteins
  Cilium and associated proteins > Motile cilia and associated proteins > Sperm associated proteins

This ortholog is cation channel sperm-associated protein subunit zeta.
KEGG ortholog K25643
Symbol: CATSPERZ, TEX40

Genes in model organisms
  Homo sapiens (human): CATSPERZ
  Mus musculus (house mouse): Catsperz

Cross-references
  TC: 1.A.1.19.1

References
  Chung JJ et al. CatSperzeta regulates the structural continuity of sperm Ca(2+) signaling domains and is required for normal fertility. Elife 6:e23082 (2017) PMID:28226241
